# AZ13824374
Type: synthetic organic

Targets:
1. ATPase family AAA domain containing 2 [ATAD2] (inhibitor, inhibition; pKd 8.9; human; PMID 35133824)
2. ATPase family AAA domain containing 2 [ATAD2] (inhibitor, inhibition; pIC50 8.2; human; PMID 35133824)